Male FVB;129/Hemc mice that circle have altered brain biochemistry
What Goes Around Can Come Around: An Unexpected Deleterious Effect of Using Mouse Running Wheels for Environmental Enrichment. Renee Y M Leduc, et al. J Am Assoc Lab Anim Sci. 2017 Mar;56(2):194-201. PMC5361047, F3

Male FVB;129/Hemc mice that circle have altered brain biochemistry. (A) Male circling mice have significantly lower dopamine (DA), noradrenaline (NA), and 3,4-dihydroxyphenylacetic acid (DOPAC) concentrations compared with male mice with standard housing, all of which did not circle. (B) Male circling mice have significantly lower serotonin (5-HT) levels compared with male mice in standard housing. Arrows denote the metabolic pathway, with only intermediates measured by HPLC shown. Values that differ significantly (*, P < 0.05; †, P < 0.01) from those of mice in standard housing are indicated. The y axis displays total brain concentration, with tyrosine (TYR), and tryptophan (TRYP) as μg/g of tissue and the remaining compounds as ng/g of tissue. Data are given as mean ± SEM (error bars). 3-MT, 3-methoxytyramine; HVA, homovanillic acid; 5-HIAA, 5-hydroxyindoleacetic acid.
